Metamizole magnesium salt
KEGG drug D08189
Also called: Dipyrone magunesium salt; Magnopyrol (TN)

Properties:
- Formula: (C13H16N3O4S)2. Mg
- Exact mass: 644.1573
- Mol weight: 645.01

Efficacy:
- Analgesic, Antipyretic

Cross-references:
- CAS: 6150-97-6
- PubChem: 96024879
- LigandBox: D08189
